CPD0-2354 (cpd26472) in ModelSEED biochemistry

Synonyms: a tRNA precursor with a 5' extension

MetaCyc CPD0-2354

Formed in:
- CPD0-2351 <=> CPD0-2354 + Ribonucleoside-Monophosphates (rxn26074, EC 3.1.13.1)
- Phosphate + CPD0-2352 <=> CPD0-2354 + Ribonucleoside-Diphosphates (rxn26404, EC 2.7.7.56)
- CPD0-2352 <=> CPD0-2354 + Ribonucleoside-Monophosphates (rxn26406, EC 3.1.13.5)
- H2O + CPD0-2351 <=> CPD0-2354 + Ribonucleoside-Monophosphates (rxn47427)
Consumed in:
- CPD0-2354 <=> ssRNAs + tRNAs (rxn26402, EC 3.1.26.5)
- H2O + CPD0-2354 <=> tRNAs + tRNA-fragment (rxn46933, EC 3.1.26.5)